Organism: Cyanidium caldarium (Red alga)

Sub-pathway: precorrin-2 from uroporphyrinogen III
Step 1 of 1: Uroporphyrinogen-III C-methyltransferase, gene cobA, UniProt O19889, EC 2.1.1.107
  uroporphyrinogen III + 2 S-adenosyl-L-methionine => precorrin-2 + 2 S-adenosyl-L-homocysteine + H(+) [RHEA:32459]
  Location: Plastid, chloroplast
  Function: Catalyzes the two successive C-2 and C-7 methylation reactions involved in the conversion of uroporphyrinogen III to precorrin-2 via the intermediate formation of precorrin-1. It is a step in the biosynthesis of both cobalamin (vitamin B12) and siroheme.
  Evidence for the pathway: by similarity

Pathway: siroheme biosynthesis (porphyrin-containing compound metabolism) in Cyanidium caldarium (Red alga).
